AURKAIP1: pathway-derived functional interactions
Reactome functional interaction network. Organism: Homo sapiens.

- AURKAIP1 acts on [activation] AURKA, OAZ1.
- AURKAIP1 acts on [catalysis, same complex, shared input] GADD45GIP1, MRPL1, MRPL10, MRPL11, MRPL12, MRPL13, MRPL14, MRPL15, MRPL16, MRPL17, MRPL18, MRPL19, MRPL2, MRPL20, MRPL21, MRPL22, MRPL23, MRPL24, MRPL27, MRPL28, MRPL3, MRPL30, MRPL32, MRPL33, MRPL34, MRPL35, MRPL36, MRPL37, MRPL38, MRPL39, MRPL4, MRPL40, MRPL41, MRPL42, MRPL43, MRPL44, MRPL45, MRPL46, MRPL47, MRPL48, MRPL49, MRPL50, MRPL51, MRPL52, MRPL53, MRPL54, MRPL55, MRPL57, MRPL58, MRPL9, OXA1L.
- AURKAIP1 is functionally linked, without direction, to [same complex, shared input] GFM1, GFM2, MRRF, MTIF2, MTIF3, MTRF1L, TUFM.
- AURKAIP1 is functionally linked, without direction, to [same complex] CHCHD1, DAP3, ERAL1, KGD4, MRPS10, MRPS11, MRPS12, MRPS14, MRPS15, MRPS16, MRPS17, MRPS18A, MRPS18B, MRPS18C, MRPS2, MRPS21, MRPS22, MRPS23, MRPS24, MRPS25, MRPS26, MRPS27, MRPS28, MRPS30, MRPS31, MRPS33, MRPS34, MRPS35, MRPS5, MRPS6, MRPS7, MRPS9, PTCD3.